Pyruvaldehyde Degradation (SMP0000459, PW000034)

Organism: Homo sapiens
Category: Metabolite Pathway / Metabolic

Description:
This Pyruvaldehyde degradation pathway (Methylglyoxal degradation;2-oxopropanal degradation), also known as the glyoxalase system, is probably the most common pathway for the degradation of pyruvaldehyde (methylglyoxal), a potentially toxic metabolite due to its interaction with nucleic acids and other proteins. Pyruvaldehyde is formed in low concentrations by glycolysis, fatty acid metabolism and protein metabolism. Pyruvaldehyde is catalyzed by the glyoxylase system, composed of the enzymes lactoylglutathione lyase (glyoxalase I) and glyoxylase II. Glyoxalase I catalyes the isomerization of the spontaneously formed hemithioacetal adduct between glutathione and pyruvaldehyde into S-lactoylglutathione. S-lactoylglutathione is then catalyzed by glyoxalase II into D-lactic acid and glutathione. D-lactic acid is then catalyzed by an unknown quinol in the membrane to pyruvic acid, which then enters pyruvate metabolism.

Steps:
1. S-Lactoylglutathione <=> Pyruvaldehyde + Glutathione; catalyst: Lactoylglutathione lyase (GLO1); EC 4.4.1.5; in Cytoplasm
2. S-Lactoylglutathione + Water => Glutathione + Hydrogen Ion + D-Lactic acid; catalyst: Hydroxyacylglutathione hydrolase, mitochondrial (HAGH); EC 3.1.2.6; in Cytosol
3. 2 Ferricytochrome c + D-Lactic acid <=> 2 Ferrocytochrome c + 2 Hydrogen Ion + Pyruvic acid; catalyst: Probable D-lactate dehydrogenase, mitochondrial (LDHD); EC 1.1.2.4; in Mitochondrion

Proteins:
Lactoylglutathione lyase (GLO1, Q04760); Ferricytochrome c; Ferrocytochrome c; Hydroxyacylglutathione hydrolase, mitochondrial (HAGH, Q16775); Probable D-lactate dehydrogenase, mitochondrial (LDHD, Q86WU2)

Metabolites:
D-Lactic acid; Glutathione; Hydrogen Ion; Pyruvaldehyde; Pyruvic acid; S-Lactoylglutathione; Water

References:
PMID 7684374, PMID 8449929, PMID 8670058, PMID 12127981, PMID 15489334, PMID 24275569, PMID 15117945, PMID 14702039, PMID 11157797